MPPED2 (Homo sapiens): relations recorded in Comparative Toxicogenomics Database
Pathway Commons computed the links between genes from records about chemicals. Many just mean that two genes share a chemical or a treatment in the cited papers.

MPPED2 has its expression controlled by EGF [PMID 24758408]; ESR2 [PMID 19059307]; NOG [PMID 27188386].
MPPED2 is affected by 17beta-estradiol [PMID 18191855, 19619570, 21185374, 24758408]; 2,3,7,8-tetrachlorodibenzodioxine [PMID 19619570, 34747641]; Aflatoxin B2 alpha [PMID 30157460]; Arsenic Trioxide [PMID 26705709]; CGP 52608 [PMID 28238834]; Resveratrol [PMID 19167446]; aflatoxin B1 [PMID 30157460]; all-trans-retinoic acid [PMID 18230668, 20530235, 21934132, 23724009]; belinostat [PMID 26272509, 27188386]; benzo[a]pyrene [PMID 27901495, 30157460]; coumestrol [PMID 19167446]; dorsomorphin [PMID 27188386]; doxorubicin [PMID 29803840]; entinostat [PMID 26272509, 27188386]; methylmercury chloride [PMID 23179753, 26272509, 28001369]; nickel atom [PMID 24768652, 25583101]; panobinostat [PMID 26272509, 27188386]; raloxifene hydrochloride [PMID 19059307]; sodium arsenite [PMID 28589171]; sunitinib [PMID 31533062]; tamoxifen [PMID 19059307]; valproic acid [PMID 21427059, 23179753, 24383497, 25979313, 28001369, 29154799].
MPPED2 is in a complex with RORA.